Pathway figure: Impact of Steatosis on Chronic Hepatitis C Progression and Response to Antiviral Treatments
Paper: The Impact of Steatosis on Chronic Hepatitis C Progression and Response to Antiviral Treatments. Phumelele Yvonne Siphepho, et al. Biomedicines. 2021 Oct;9(10):1491. PMC8533513, F2
Possible Homo sapiens genes, matched automatically to the figure's text: TNF, IRS1, SOCS3, IRS2, SGSM3, AKT1, AKT2, AKT3, ETV3, SLC2A4, NEUROD1, HNF1B

Caption: Extrahepatic disorders associated with hepatitis C virus. Red and green illustrate upregulation and downregulation, respectively. HCV: hepatitis C virus; TNF-α: tumor necrosis factor alpha; SOCS3: suppressor of cytokine signaling 3; IRS-1: insulin receptor substrate signaling 1; IRS-2: insulin receptor substrate signaling 2; AKT: protein kinase B or Akt signaling pathway; MAPK: mitogen-activated protein kinase signaling pathway; CVD: cardiovascular disease; MetS: metabolic syndrome; T2D: type 2 diabetes.
